# ribosome biogenesis protein
KEGG ortholog K14863
Symbol: WDR12, YTM1

Functional classification
KEGG Orthology (KO) > Brite Hierarchies > Protein families: genetic information processing > Ribosome biogenesis
Ribosome biogenesis > Eukaryotic type > Pre-60S particles > Other pre-60S particles

Genes in model organisms
Homo sapiens (human): WDR12
Mus musculus (house mouse): Wdr12
Drosophila melanogaster (fruit fly): CG6724
Caenorhabditis elegans (nematode): wdr-12
Saccharomyces cerevisiae (budding yeast): YTM1
Arabidopsis thaliana (thale cress): AT5G15550
Rattus norvegicus (rat): Wdr12
Danio rerio (zebrafish): wdr12
Schizosaccharomyces pombe (fission yeast): ytm1
Oryza sativa japonica (Japanese rice): OsJ_25010

Cross-references
COG: COG2319

References
Miles TD et al. Ytm1, Nop7, and Erb1 form a complex necessary for maturation of yeast 66S preribosomes. Mol Cell Biol 25:10419-32 (2005) PMID:16287855
